# Cholesterol (JP18/NF)
KEGG drug D00040

[Properties]
* Formula: C27H46O
* Exact mass: 386.3549
* Mol weight: 386.65

[Efficacy]
* Pharmaceutic aid (emulsifying)

[Classification]
* Drugs listed in the Japanese Pharmacopoeia > Chemicals

[Comment]
* Same as: C00187
* Product (mixture): D05332<JP>

[Cross-references]
* CAS: 57-88-5
* PubChem: 7847108
* ChEBI: 16113
* PDB-CCD: CLR[PDBj]
* LigandBox: D00040
* NIKKAJI: J2.804E
